Reaction catalysed:
- 3-amino-4-hydroxybenzoate + NADPH + O2 + H(+) = 3-amino-2,4-dihydroxybenzoate + NADP(+) + H2O
Rhea reactions: 3-amino-4-hydroxybenzoate + NADPH + O2 + H(+) = 3-amino-2,4-dihydroxybenzoate + NADP(+) + H2O (RHEA:68992)
Cofactors recorded on its proteins: FAD (3)
Pathways recorded on its proteins:
- Antibiotic biosynthesis (3)

Swiss-Prot proteins (3 in 2 organisms):
- Streptomyces cremeus: creL (A0A0K2JKU1)
- Streptomyces platensis: PtmB3 (D8L2V9), PtnB3 (E2CYT2)

This is EC 1.14.13.249, 3-amino-4-hydroxybenzoate 2-monooxygenase.
Class: Oxidoreductases (EC 1.-.-.-) > Acting on paired donors, with incorporation or reduction of molecular oxygen. The oxygen incorporated need not be derived from O2 (EC 1.14.-.-) > With NADH or NADPH as one donor, and incorporation of one atom of oxygen (EC 1.14.13.-)
Comments:
- Requires FAD.
- The CreL enzyme from the bacterium Streptomyces cremeus participates in the biosynthesis of cremeomycin.
- The PrmB3 and PtnB3 enzymes from Streptomyces platensis are involved in the biosynthesis of platensimycin and platencin, respectively.
